Organism: Mus musculus

Ligands in cell-cell communication lists:
C1qa (Complement C1q subcomponent subunit A): listed by Baccin 2020, ConnectomeDB2025, Skelly 2018; inferred from the human pair; secreted ligand; curators' verdict: not expressed; PMID 10528211
C3 (Complement C3): listed by Baccin 2020, ConnectomeDB2025, Skelly 2018; inferred from the human pair; secreted ligand; curators' verdict: irrelevant; PMID 10382758, 9988761
Cd55 (Complement decay-accelerating factor, GPI-anchored): listed by Baccin 2020; membrane ligand; curators' verdict: incorrect; PMID 11694537
Crp (C-reactive protein): listed by ConnectomeDB2025; inferred from the human pair; PMID 8906746

Receptor: Cr1l
Protein name: Complement component receptor 1-like protein